Curated chemical-gene interactions, Comparative Toxicogenomics Database
Organism: organism not stated

Effects on cell and tissue processes:
- the compound inhibits the reaction [[Ascorbic Acid co-treated with Ferrous Compounds] results in increased membrane lipid catabolic process] (PMID 8829564)
- the compound inhibits the reaction [Hydroxyl Radical results in increased membrane lipid catabolic process] (PMID 8829564)

Compound: Propofol (MeSH D015742)
